Pathway: acetyl-CoA biosynthesis
Organism: Trichormus variabilis (strain ATCC 29413 / PCC 7937) (Anabaena variabilis)

Class: Metabolic intermediate biosynthesis

Sub-pathway: acetyl-CoA from acetate
Step 1 of 2: Acetate kinase, gene ackA (Ava_0490), UniProt Q3MFX2, EC 2.7.2.1
  acetate + ATP = acetyl phosphate + ADP [RHEA:11352]
  Cofactors: Mg(2+), Mn(2+)
  Location: Cytoplasm
  Function: Catalyzes the formation of acetyl phosphate from acetate and ATP. Can also catalyze the reverse reaction.
  Evidence for the pathway: by sequence model
